Fluticasone Drug Metabolism (PW132543)

Organism: Homo sapiens
Category: Metabolic

Proteins:
Solute carrier organic anion transporter family member 1B1 (SLCO1B1, Q9Y6L6)

Compounds and other labels in the diagram:
Liver

Summary:
Fluticasone is a drug that is not metabolized by the human body as determined by current research and biotransformer analysis. Fluticasone passes through the liver and is then excreted from the body mainly through the kidney.

References:
PMID 29126136